Type: protein
Organism: Homo sapiens

Targets:
- [this protein] down-regulates the activity of NfKb-p65/p50 (complex) (indirect). PMID 24168260
- [this protein] up-regulates the activity of MAS1 by binding. PMID 23488800
- [this protein] up-regulates the activity of Alamandine (chemical) by catalytic activity. PMID 24389733

Regulator: Angiotensin 1-7
Identifier: P01019-PRO_0000420660
Protein name: Angiotensinogen